Flowering genes in the photoperiodic and temperature network
Current progress in orchid flowering/flower development research. Hsin-Mei Wang, et al. Plant Signal Behav. 2017;12(5):e1322245. PMC5501233, Figure 1

Major flowering genes in the photoperiodic and temperature network in Arabidopsis, rice, wheat and orchids. (A) Flowering of Arabidopsis is promoted by long days (LDs). The photoperiod signaling cascade involves GI and CO with modulation by EARLY FLOWERING4 (ELF4). ELF4 negatively regulates CO expression by sequestering GI from the CO promoter. CO positively regulates expression of floral integrator FT that mediates SOC1activation. The vernalization response in Arabidopsis through VERNALIZATION INSENSITIVE3 (VIN3) family proteins represses FLC gene family members, which represses FT and SOC1. In addition, AGL24 participates in the FLC–independent vernalization response to regulate LFY expression. The ambient temperature affects flowering time in Arabidopsis through SVP-FLM-β repressor complexes that delay flowering by repressing FT and SOC1 transcription at low ambient temperature. (B) In rice, a short day plant, the OsGI -Hd1 (CO in Arabidopsis)-Hd3a (FT in Arabidopsis) cascade is well conserved. Hd1 and Ehd1 positively regulate Hd3a and promote flowering under inductive short days (SDs). However, under LDs, Ghd7 is a major flowering suppressor that represses Ehd1 and Hd1 also represses Hd3a expression. Instead, RFT1 is activated through OsMADS50 and Ehd1 for eventual flowering under LDs. OsMADS50 and OsMADS56 function antagonistically to affect flowering under LDs by controlling expression of Ehd1. Rice AP1 homologs such as OsMADS14 and OsMADS15 are activated by florigens (e.g., Hd3a and RFT1) in the SAM. (C) In wheat, the TaFT1/VRN3 gene integrates photoperiod (via PPD1–WCO) and vernalization (via VRN1–VRN2). The photoperiodic signals involving PPD1 are transmitted to negative regulator WCO1 and positive regulator TaHd1 to control TaFT1/VRN3 expression under SD. VRN2 prevents flowering before vernalization but later, vernalization induces VRN1, which is followed by the downregulation of VRN2, thereby releasing TaFT1/VRN3 which leads to flowering. ODDSOC2 (TmOS2/TaAGL33) functions as a vernalization-regulated flowering repressor. It is downregulated by cold independently of VRN1. (D) In orchids, Phalaenopsis PhalCOL and PaFT1 were regulated by photoperiod and low ambient temperature, respectively. Doritaenopsis DhEFL2, 3 and 4, as floral repressors, coordinate floral transition in the photoperiodic flowering pathway. DnVRN1 and DnFT from Dendrobium nobile are linked to low temperature (10°C)-induced floral transition. Dendrobium Chao Praya Smile DOSOC1 is expressed specifically in floral meristemsduring the transition from the vegetative to the reproductive phase and coupled with the upregulation of its LFY. DnAGL19 expression of D. nobile repressed by polycomb-group complexes is activated after vernalization reminiscent of Arabidopsis AGL19 pathway to activate LFY and AP1 for flowering. Arrows and T-shaped bars are regulatory links for the promotion and repression of gene transcription, respectively. The numbers next to the arrows and T-shaped bars are references to related studies and the dashed lines indicate predictions of the flowering regulation networks. Prediction of orchids flowering networks should be confirmed by more extensive studies.

Possible Homo sapiens genes, matched automatically to the figure's text: HDAC1, EHD1, RFT1, FOS, EHD3, ELF4, JUN, FOSL1, EPB41, YWHAQ, JUNB, EHD2, CAPN5, FOSB, JUND, UBXN11, FOSL2
